MNXR118988: reaction in the MetaNetX namespace

Reaction: (S)-tetrahydropapaverine (MNXM147341) + Acceptor (MNXM8975) = dihydropapaverine (MNXM148225) + a reduced two electron carrier (MNXM36)
Not balanced or not checked.
Compounds:
- (S)-tetrahydropapaverine (MNXM147341; chebi:195219), C20H26NO4, charge 1, SMILES COC1=CC2=C(C=C1OC)[C@H](CC1=CC(OC)=C(OC)C=C1)[NH2+]CC2
- Acceptor (MNXM8975; keggC:C00028)
- dihydropapaverine (MNXM148225; metacycM:CPD-15800), C20H23NO4, charge 0, SMILES COC1=C(OC)C=C(C[C@@H]2NC=CC3=CC(OC)=C(OC)C=C32)C=C1
- a reduced two electron carrier (MNXM36; metacycM:Donor-H2), H4*, charge 0, SMILES [H][*]([H])([H])[H]

The same reaction in each source database:
- MetaCyc RXN-14872: (S)-tetrahydropapaverine + an oxidized electron carrier => dihydropapaverine + a reduced two electron carrier + H+
- ModelSEED rxn45436: Acceptor + (S)-tetrahydropapaverine = H+ + Donor-H2 + dihydropapaverine
